Organism: Homo sapiens
Source: CellChatDB v2

Ligand -> receptor pairs (+ joins subunits):
1. VEGFA -> FLT1 (secreted signaling; KEGG: hsa04370; PMID 16633338)
2. VEGFA -> KDR (secreted signaling; KEGG: hsa04370; PMID 16633338)
3. VEGFB -> FLT1 (secreted signaling; KEGG: hsa04370; PMID 16633338)
4. VEGFC -> FLT4 (secreted signaling; KEGG: hsa04370; PMID 16633338)
5. VEGFC -> KDR (secreted signaling; KEGG: hsa04370; PMID 16633338)
6. VEGFD -> FLT4 (secreted signaling; KEGG: hsa04370; PMID 16633338)
7. VEGFD -> KDR (secreted signaling; KEGG: hsa04370; PMID 16633338)
8. PGF -> FLT1 (secreted signaling; KEGG: hsa04370; PMID 16633338)
9. VEGFA -> FLT1+KDR (secreted signaling; PMID 16633338)
10. VEGFC -> FLT4+KDR (secreted signaling; PMID 16633338)
11. VEGFD -> FLT4+KDR (secreted signaling; PMID 16633338)

Co-stimulatory receptors: NRP1, NRP2
Ligand-side genes: PGF (Placenta growth factor); VEGFA (Vascular endothelial growth factor A, long form); VEGFB (Vascular endothelial growth factor B); VEGFC (Vascular endothelial growth factor C); VEGFD (Vascular endothelial growth factor D)
Receptor genes: FLT1 (Vascular endothelial growth factor receptor 1); FLT4 (Vascular endothelial growth factor receptor 3); KDR (Vascular endothelial growth factor receptor 2)

Signalling family: VEGF signalling